Glycogen biosynthesis in Erwinia tasmaniensis (strain DSM 17950 / CFBP 7177 / CIP 109463 / NCPPB 4357 / Et1/99)

Class: Glycan biosynthesis

Member: Glycogen synthase, gene glgA (ETA_32460), UniProt B2VJU7, EC 2.4.1.21
  [(1->4)-alpha-D-glucosyl](n) + ADP-alpha-D-glucose = [(1->4)-alpha-D-glucosyl](n+1) + ADP + H(+) [RHEA:18189]
  Evidence for the pathway: by sequence model
